IL13RA1: pathway-derived functional interactions
Reactome functional interaction network. Organism: Homo sapiens.

IL13RA1 acts on [activation, same complex, shared input] STAT6.
IL13RA1 acts on [catalysis] IRS1, IRS2, PIK3CB, SHC1, SLA2, SOS1, SOS2.
IL13RA1 is functionally linked, without direction, to [same complex, shared input] CXCL8, CXCR2, IL12RB1, IL12RB2, IL13, IL15, IL21, IL2RB, IL4, IL4R, IL6ST, JAK1, JAK2, SOCS5, STAT1, STAT3, TYK2.
IL13RA1 is inhibited by (-) [inhibition] SOCS1.